Pathway figure: Biosynthetic pathways of tetrapyrrole compounds
Paper: Microbial production of vitamin B12: a review and future perspectives. Huan Fang, et al. Microb Cell Fact. 2017;16:15. PMC5282855, F1
Automatic matches of the figure's words to Homo sapiens gene names (unchecked): COBL, FLT4, CS

Caption: Biosynthetic pathways of tetrapyrrole compounds. ALA is synthesized by either the C4 or the C5pathway. Adenosylcobalamin is synthesized via the de novo or via salvage pathways. The enzymes shown in the adenosylcobalamin biosynthetic pathway originate from P. denitrificans or S. typhimurium, which either use the aerobic pathway or the anaerobic pathway, respectively
